n-hexane
Homo sapiens, Comparative Toxicogenomics Database, MeSH C026385

N-hexane results in increased expression of mRNA:
- AKR1B1, AKR1B10, AKR1C1, AKR1C3, FECH, FTL, G6PD, GCLC, GCLM, GSR, HMOX1, MAFG, ME1, NQO1, PGD, PTGR1, SRXN1, TXNRD1 (PMID 20566472)

Interactions in context:
- [Particulate Matter co-treated with n-hexane] results in decreased expression of ADRB1 mRNA (PMID 30503853)
- [Particulate Matter co-treated with n-hexane] results in decreased expression of ADRB2 mRNA (PMID 30503853)
- [Particulate Matter co-treated with n-hexane] results in increased expression of CXCL8 mRNA (PMID 30503853)
- CYP2B1 protein results in increased hydroxylation of n-hexane (PMID 16484137)
- CYP2B6 protein results in increased hydroxylation of n-hexane (PMID 16484137)
- CYP2E1 gene polymorphism affects the susceptibility to n-hexane (PMID 16484137)
- CYP2E1 protein results in increased hydroxylation of n-hexane (PMID 16484137)
- [Particulate Matter co-treated with n-hexane] results in increased expression of HMOX1 mRNA (PMID 30503853)
- carazolol promotes the reaction [[Particulate Matter co-treated with n-hexane] results in increased expression of IL1A mRNA] (PMID 30503853)
- [Particulate Matter co-treated with n-hexane] results in increased expression of IL1A mRNA (PMID 30503853)
- [Particulate Matter co-treated with n-hexane] results in increased expression of IL1B mRNA (PMID 30503853)
- [Particulate Matter co-treated with n-hexane] results in increased expression of PTGS2 mRNA (PMID 30503853)
- [Particulate Matter co-treated with n-hexane] results in increased expression of SERPINB2 mRNA (PMID 30503853)
- n-hexane metabolite promotes the reaction [VIM protein binds to VIM protein] (PMID 6361548)

Effects on cell and tissue processes:
- n-hexane results in decreased axonogenesis, in Neurons (PMID 18564821)
- ADRB1 inhibits the reaction [[Particulate Matter co-treated with n-hexane] results in increased positive regulation of cytosolic calcium ion concentration], in HEK293 Cells (PMID 30503853)
- ADRB2 inhibits the reaction [[Particulate Matter co-treated with n-hexane] results in increased positive regulation of cytosolic calcium ion concentration], in HEK293 Cells (PMID 30503853)
- carazolol inhibits the reaction [[Particulate Matter co-treated with n-hexane] results in increased positive regulation of cytosolic calcium ion concentration], in Microvessels, Endothelial Cells, Cell Line (PMID 30503853)
- [Particulate Matter co-treated with n-hexane] results in increased positive regulation of cytosolic calcium ion concentration, in HEK293 Cells (PMID 30503853)
- [Particulate Matter co-treated with n-hexane] results in increased positive regulation of cytosolic calcium ion concentration, in Microvessels, Endothelial Cells, Cell Line (PMID 30503853)
- n-hexane metabolite results in increased positive regulation of intermediate filament polymerization, in Skin, Fibroblasts, Cells, Cultured (PMID 6361548)
